Biotin biosynthesis in Geobacillus kaustophilus (strain HTA426)

Class: Cofactor biosynthesis

Member: Putative 8-amino-7-oxononanoate synthase, gene bioF (GK2128), UniProt Q5KY23, EC 2.3.1.47
  6-carboxyhexanoyl-[ACP] + L-alanine + H(+) = (8S)-8-amino-7-oxononanoate + holo-[ACP] + CO2 [RHEA:42288]
  Cofactors: pyridoxal 5'-phosphate

Sub-pathway: biotin from 7,8-diaminononanoate
Step 1 of 2: ATP-dependent dethiobiotin synthetase BioD, gene bioD (GK3017), UniProt Q5KVI4, EC 6.3.3.3
  (7R,8S)-7,8-diammoniononanoate + CO2 + ATP = (4R,5S)-dethiobiotin + ADP + phosphate + 3 H(+) [RHEA:15805]
  Cofactors: Mg(2+)
  Location: Cytoplasm
  Function: Catalyzes a mechanistically unusual reaction, the ATP-dependent insertion of CO2 between the N7 and N8 nitrogen atoms of 7,8-diaminopelargonic acid (DAPA, also called 7,8-diammoniononanoate) to form a ureido ring.
  Evidence for the pathway: by sequence model
Step 2 of 2: Biotin synthase, gene bioB (GK1570), UniProt Q5KZN1, EC 2.8.1.6
  (4R,5S)-dethiobiotin + (sulfur carrier)-SH + 2 reduced [2Fe-2S]-[ferredoxin] + 2 S-adenosyl-L-methionine = (sulfur carrier)-H + biotin + 2 5'-deoxyadenosine + 2 L-methionine + 2 oxidized [2Fe-2S]-[ferredoxin] [RHEA:22060]
  Cofactors: [4Fe-4S] cluster, [2Fe-2S] cluster
  Evidence for the pathway: by sequence model
